# AMY3 receptor
Class: G protein-coupled receptor
Family: Calcitonin receptors
Subunits: RAMP3|CT receptor

Ligands:
1. Endogenous: calcitonin [CALCA] (agonist, full agonist; pEC50 8.0-10.6; human; PMID 11033437)
2. Endogenous: α-CGRP [CALCA] (agonist, full agonist; pEC50 7.6-9.7; human; PMID 15692146, 14722252, 12565884)
3. Endogenous: β-CGRP [CALCB] (agonist, full agonist; pEC50 7.7; human; PMID 15692146)
4. Endogenous: adrenomedullin [ADM] (agonist, full agonist; pEC50 6.9-8.3; human; PMID 15692146, 12565884)
5. Endogenous: adrenomedullin 2/intermedin [ADM2] (agonist, full agonist; pEC50 7.0; human; PMID 21658025)
6. Endogenous: amylin [IAPP] (agonist, full agonist; pEC50 8.9-9.6; human; PMID 24169554)
7. Approved drug: calcitonin (salmon) (agonist, full agonist; pKi 8.2; rat; PMID 10385705)
8. Approved drug: calcitonin (salmon) (agonist, full agonist; human)
9. Approved drug: pramlintide (agonist; pEC50 9.1-9.3; human; PMID 24169554)
10. KBP-066 (agonist; human; PMID 31992608)
11. KBP-088 (agonist; pEC50 9.4; human; PMID 26908506)
12. NN1213 (agonist; pEC50 9.8; human; PMID 38960379)
13. NN1213 (agonist; pEC50 9.6; rat; PMID 38960379)
14. [125I]amylin (agonist, full agonist; pKd 9.0-10.0; human)
15. amylin [Iapp|Iapp] (agonist, full agonist; pEC50 8.6-10.8; human; PMID 15692146, 11033437, 24169554)
16. cagrilintide (agonist, non-selective; pIC50 9.8; human; PMID 34288673)
17. cagrilintide (agonist, non-selective; pEC50 9.5; human; PMID 34288673)
18. davalintide (agonist; pEC50 8.9; human; PMID 26908506)
19. α-CGRP-(8-37) (human) (antagonist; pKB 6.2; human; PMID 15692146)
20. AC187 (antagonist; pKB 7.7; human; PMID 15692146)
21. calcitonin-(8-32) (salmon) (antagonist; pKB 7.9; human; PMID 15692146)

Rank order of potency: amylin > α-CGRP, β-CGRP ≥ adrenomedullin 2/intermedin ≥ calcitonin > adrenomedullin (Human)
Rank order of potency: amylin > α-CGRP, β-CGRP ≥ adrenomedullin 2/intermedin ≥ calcitonin > adrenomedullin (Mouse)
Rank order of potency: amylin > α-CGRP, β-CGRP ≥ adrenomedullin 2/intermedin ≥ calcitonin > adrenomedullin (Rat)